Reaction: 3-hydroxyphenylacetate + H(+) + CoA = 3-hydroxyphenylacetyl-CoA + H2O
Mass and charge balanced.
Compounds:
- 3-hydroxyphenylacetate (MNXM1363626; chebi:58149), C8H7O3, charge -1, SMILES O=C([O-])CC1=CC(O)=CC=C1
- H(+) (MNXM1; mnx:PROTON), H, charge 1, SMILES [H+]
- CoA (MNXM727276; chebi:57287), C21H32N7O16P3S, charge -4, SMILES CC(C)(COP(=O)([O-])OP(=O)([O-])OC[C@H]1O[C@@H](N2C=NC3=C2N=CN=C3N)[C@H](O)[C@@H]1OP(=O)([O-])[O-])[C@@H](O)C(=O)NCCC(=O)NCCS
- 3-hydroxyphenylacetyl-CoA (MNXM36544; chebi:189556), C29H38N7O18P3S, charge -4, SMILES CC(C)(COP(=O)([O-])OP(=O)([O-])OC[C@H]1O[C@@H](N2C=NC3=C2N=CN=C3N)[C@H](O)[C@@H]1OP(=O)([O-])[O-])[C@@H](O)C(=O)NCCC(=O)NCCSC(=O)CC1=CC=CC(O)=C1
- H2O (WATER; mnx:WATER), H2O, charge 0, SMILES [H]O[H]

The same reaction in each source database:
- Rhea: 3-hydroxyphenylacetyl-CoA + H2O = 3-hydroxyphenylacetate + CoA + H(+)
- SABIO-RK: H2O + 3-Hydroxyphenylacetyl-CoA = Coenzyme A + 3-Hydroxyphenylacetate

Names: palmitoyl-CoA hydrolase; acyl-CoA hydrolase; 4-hydroxybenzoyl-CoA thioesterase
EC numbers: 3.1.2; 3.1.2.2 (palmitoyl-CoA hydrolase); 3.1.2.20 (acyl-CoA hydrolase); 3.1.2.23 (4-hydroxybenzoyl-CoA thioesterase)
Source identifiers: Rhea 70331, SABIO-RK 12809
MetaNetX MNXR198858
